SPRYD4 (Homo sapiens): relations recorded in Comparative Toxicogenomics Database

SPRYD4 is affected by 2-palmitoylglycerol [PMID 37199045]; Bisphenol B [PMID 34186270]; aflatoxin B1 [PMID 20106945, 27153756]; all-trans-retinoic acid [PMID 23724009]; atrazine [PMID 22378314, 22982499]; bisphenol A [PMID 34186270]; cisplatin [PMID 27392435]; cyclosporin A [PMID 20106945, 25562108]; doxorubicin [PMID 29803840]; leflunomide [PMID 28988120]; ozone [PMID 35430440]; paracetamol [PMID 29067470, 33387578]; perfluorooctanoic acid [PMID 26879310]; temozolomide [PMID 31758290]; urethane [PMID 28818685]; valproic acid [PMID 29154799].